N-acetylneuraminate degradation in Staphylococcus aureus (strain Newman)

Class: Amino-sugar metabolism

Sub-pathway: D-fructose 6-phosphate from N-acetylneuraminate
Step 1 of 5: N-acetylneuraminate lyase, gene nanA (NWMN_0257), UniProt A6QDU7, EC 4.1.3.3
  aceneuramate = aldehydo-N-acetyl-D-mannosamine + pyruvate [RHEA:23296]
  Location: Cytoplasm
  Function: Catalyzes the reversible aldol cleavage of N-acetylneuraminic acid (sialic acid; Neu5Ac) to form pyruvate and N-acetylmannosamine (ManNAc) via a Schiff base intermediate.
  Evidence for the pathway: by sequence model
Step 3 of 5: N-acetylmannosamine-6-phosphate 2-epimerase, gene nanE (NWMN_0260), UniProt A6QDV0, EC 5.1.3.9
  an N-acyl-D-mannosamine 6-phosphate => an N-acyl-D-glucosamine 6-phosphate [RHEA:23932]
  aldehydo-N-acetyl-D-mannosamine 6-phosphate => N-acetyl-D-glucosamine 6-phosphate [RHEA:25257]
  Function: Epimerase involved in the degradation of sialic acid. Converts N-acetylmannosamine-6-phosphate (ManNAc-6-P) to N-acetylglucosamine-6-phosphate (GlcNAc-6-P).
  Evidence for the pathway: by sequence model
Step 5 of 5: Glucosamine-6-phosphate deaminase, gene nagB (NWMN_0532), UniProt A6QEM2, EC 3.5.99.6
  alpha-D-glucosamine 6-phosphate + H2O = beta-D-fructose 6-phosphate + NH4(+) [RHEA:12172]
  Function: Catalyzes the reversible isomerization-deamination of glucosamine 6-phosphate (GlcN6P) to form fructose 6-phosphate (Fru6P) and ammonium ion.
  Evidence for the pathway: by sequence model
